puerarin
Homo sapiens, Comparative Toxicogenomics Database, MeSH C033607

Puerarin results in decreased expression of mRNA:
- AR, CYGB, DSG3, EGF, ESR2, FBN1, FBN2, HAS1, IGF1, IL1A, KL, MC1R, NOS2, PGR, PPARG, PTGER1, SOD3, SRD5A2, TERT, TYRP1 (PMID 20706672)
- BCL2, BIRC5 (PMID 20416161)

Puerarin results in increased expression of mRNA:
- ACLY, AQP1, AQP3, CDH1, MT-CO1, FGF1, HSPB1, NOS3, PLOD3, RARA, TPT1, TXN (PMID 20706672)
- FOS (PMID 17142977)

Puerarin results in increased phosphorylation of protein:
- AKT1, MAPK1, MAPK3, MAPK8, MAPK9, NOS3 (PMID 21884717)
- MTOR, RPS6KB1 (PMID 27796870)

Puerarin results in increased expression of protein:
- CASP3, CASP8, FASLG, MAPK8 (PMID 20416161)
- BAX (PMID 16055262)
- GPER1 (PMID 27796870)
- PGR (PMID 17142977)

Puerarin results in decreased expression of protein:
- BCL2, MYC (PMID 16055262)

Puerarin results in increased activity of protein:
- CASP3 (PMID 16055262)
- NOS3 (PMID 21884717)

Puerarin results in decreased activity of protein:
- ESR2 (PMID 18937077)
- TNF (PMID 21884717)

Puerarin results in decreased expression of mRNA alternative form:
- PML, RARA (PMID 20416161)

Interactions in context:
- puerarin inhibits the reaction [ABCB1 protein results in decreased uptake of Daunorubicin] (PMID 34217736)
- Fulvestrant inhibits the reaction [puerarin results in increased phosphorylation of AKT1 protein] (PMID 21884717)
- puerarin inhibits the reaction [Sodium Chloride results in increased expression of BAX protein] (PMID 37865300)
- SIRT1 protein promotes the reaction [puerarin inhibits the reaction [Sodium Chloride results in increased expression of BAX protein]] (PMID 37865300)
- Arsenic Trioxide promotes the reaction [puerarin results in decreased expression of BCL2 mRNA] (PMID 20416161)
- puerarin inhibits the reaction [Lipopolysaccharides results in decreased expression of BCL2 protein] (PMID 35331853)
- puerarin inhibits the reaction [Sodium Chloride results in decreased expression of BCL2 protein] (PMID 37865300)
- SIRT1 protein promotes the reaction [puerarin inhibits the reaction [Sodium Chloride results in decreased expression of BCL2 protein]] (PMID 37865300)
- Arsenic Trioxide promotes the reaction [puerarin results in decreased expression of BIRC5 mRNA] (PMID 20416161)
- puerarin inhibits the reaction [Lipopolysaccharides results in increased cleavage of CASP1 protein] (PMID 35331853)
- puerarin inhibits the reaction [Sodium Chloride results in increased expression of CASP1 protein] (PMID 37865300)
- SIRT1 protein promotes the reaction [puerarin inhibits the reaction [Sodium Chloride results in increased expression of CASP1 protein]] (PMID 37865300)
- Arsenic Trioxide promotes the reaction [puerarin results in increased expression of CASP3 protein] (PMID 20416161)
- puerarin inhibits the reaction [Sodium Chloride results in increased cleavage of CASP3 protein] (PMID 37865300)
- SIRT1 protein promotes the reaction [puerarin inhibits the reaction [Sodium Chloride results in increased cleavage of CASP3 protein]] (PMID 37865300)
- Arsenic Trioxide promotes the reaction [puerarin results in increased expression of CASP8 protein] (PMID 20416161)
- puerarin inhibits the reaction [Sodium Chloride results in decreased activity of CAT protein] (PMID 37865300)
- SIRT1 protein promotes the reaction [puerarin inhibits the reaction [Sodium Chloride results in decreased activity of CAT protein]] (PMID 37865300)
- Arsenic Trioxide promotes the reaction [puerarin results in increased expression of FASLG protein] (PMID 20416161)
- 4-(6-bromo-1,3-benzodioxol-5-yl)-3a,4,5,9b-3H-cyclopenta(c)quinoline inhibits the reaction [puerarin inhibits the reaction [1-Methyl-4-phenylpyridinium results in decreased expression of GDNF protein]] (PMID 27796870)
- puerarin inhibits the reaction [1-Methyl-4-phenylpyridinium results in decreased expression of GDNF protein] (PMID 27796870)
- Sirolimus inhibits the reaction [puerarin results in increased expression of GPER1 protein] (PMID 27796870)
- puerarin inhibits the reaction [TNF protein results in increased expression of ICAM1 mRNA] (PMID 21884717)
- puerarin inhibits the reaction [TNF protein results in increased expression of ICAM1 protein] (PMID 21884717)
- PRKAA1 protein promotes the reaction [puerarin inhibits the reaction [Lipopolysaccharides results in increased secretion of IL18 protein]] (PMID 35331853)
- puerarin inhibits the reaction [Lipopolysaccharides results in increased expression of and results in increased secretion of IL18 protein] (PMID 35331853)
- SIRT1 protein promotes the reaction [puerarin inhibits the reaction [Lipopolysaccharides results in increased secretion of IL18 protein]] (PMID 35331853)
- PRKAA1 protein promotes the reaction [puerarin inhibits the reaction [Lipopolysaccharides results in increased secretion of IL1B protein]] (PMID 35331853)
- puerarin inhibits the reaction [Lipopolysaccharides results in increased expression of and results in increased secretion of IL1B protein] (PMID 35331853)
- puerarin inhibits the reaction [Sodium Chloride results in increased expression of IL1B protein] (PMID 37865300)
- SIRT1 protein promotes the reaction [puerarin inhibits the reaction [Lipopolysaccharides results in increased secretion of IL1B protein]] (PMID 35331853)
- SIRT1 protein promotes the reaction [puerarin inhibits the reaction [Sodium Chloride results in increased expression of IL1B protein]] (PMID 37865300)
- puerarin inhibits the reaction [Sodium Chloride results in increased expression of IL6 protein] (PMID 37865300)
- SIRT1 protein promotes the reaction [puerarin inhibits the reaction [Sodium Chloride results in increased expression of IL6 protein]] (PMID 37865300)
- Arsenic Trioxide promotes the reaction [puerarin results in increased expression of MAPK8 protein] (PMID 20416161)
- Sirolimus inhibits the reaction [puerarin results in increased phosphorylation of MTOR protein] (PMID 27796870)
- puerarin inhibits the reaction [Lipopolysaccharides results in increased expression of NLRP3 protein] (PMID 35331853)
- puerarin inhibits the reaction [Sodium Chloride results in increased expression of NLRP3 protein] (PMID 37865300)
- SIRT1 protein promotes the reaction [puerarin inhibits the reaction [Sodium Chloride results in increased expression of NLRP3 protein]] (PMID 37865300)
- 1,2-bis(2-aminophenoxy)ethane N,N,N',N'-tetraacetic acid acetoxymethyl ester inhibits the reaction [puerarin results in increased phosphorylation of NOS3 protein] (PMID 21884717)
- 1,2-bis(2-aminophenoxy)ethane N,N,N',N'-tetraacetic acid acetoxymethyl ester inhibits the reaction [[puerarin results in increased phosphorylation of NOS3 protein] which results in increased abundance of Nitric Oxide] (PMID 21884717)
- 2-(4-morpholinyl)-8-phenyl-4H-1-benzopyran-4-one inhibits the reaction [puerarin results in increased phosphorylation of NOS3 protein] (PMID 21884717)
- 2-(4-morpholinyl)-8-phenyl-4H-1-benzopyran-4-one inhibits the reaction [[puerarin results in increased phosphorylation of NOS3 protein] which results in increased abundance of Nitric Oxide] (PMID 21884717)
- Fulvestrant inhibits the reaction [puerarin results in increased phosphorylation of NOS3 protein] (PMID 21884717)
- Fulvestrant inhibits the reaction [[puerarin results in increased phosphorylation of NOS3 protein] which results in increased abundance of Nitric Oxide] (PMID 21884717)
- [puerarin results in increased phosphorylation of NOS3 protein] which results in increased abundance of Nitric Oxide (PMID 21884717)
- W 7 inhibits the reaction [puerarin results in increased phosphorylation of NOS3 protein] (PMID 21884717)
- W 7 inhibits the reaction [[puerarin results in increased phosphorylation of NOS3 protein] which results in increased abundance of Nitric Oxide] (PMID 21884717)
- puerarin inhibits the reaction [Sodium Chloride results in decreased expression of OCLN protein] (PMID 37865300)
- SIRT1 protein promotes the reaction [puerarin inhibits the reaction [Sodium Chloride results in decreased expression of OCLN protein]] (PMID 37865300)
- Arsenic Trioxide promotes the reaction [puerarin results in decreased expression of PML mRNA alternative form] (PMID 20416161)
- puerarin inhibits the reaction [Lipopolysaccharides results in decreased phosphorylation of PRKAA1 protein] (PMID 35331853)
- puerarin inhibits the reaction [Lipopolysaccharides results in increased expression of PYCARD protein] (PMID 35331853)
- puerarin inhibits the reaction [Sodium Chloride results in increased expression of PYCARD protein] (PMID 37865300)
- SIRT1 protein promotes the reaction [puerarin inhibits the reaction [Sodium Chloride results in increased expression of PYCARD protein]] (PMID 37865300)
- Arsenic Trioxide promotes the reaction [puerarin results in decreased expression of RARA mRNA alternative form] (PMID 20416161)
- puerarin inhibits the reaction [TNF protein results in increased expression of RELA protein] (PMID 21884717)
- Sirolimus inhibits the reaction [puerarin results in increased phosphorylation of RPS6KB1 protein] (PMID 27796870)
- puerarin inhibits the reaction [Lipopolysaccharides results in decreased expression of SIRT1 protein] (PMID 35331853)
- puerarin inhibits the reaction [Sodium Chloride results in decreased expression of SIRT1 protein] (PMID 37865300)
- SIRT1 protein promotes the reaction [puerarin inhibits the reaction [Sodium Chloride results in decreased activity of SOD1 protein]] (PMID 37865300)
- SIRT1 protein promotes the reaction [puerarin inhibits the reaction [Sodium Chloride results in decreased expression of TJP1 protein]] (PMID 37865300)
- SIRT1 protein promotes the reaction [puerarin inhibits the reaction [Sodium Chloride results in increased expression of TNF protein]] (PMID 37865300)
- puerarin inhibits the reaction [Sodium Chloride results in decreased activity of SOD1 protein] (PMID 37865300)
- puerarin inhibits the reaction [Sodium Chloride results in decreased expression of TJP1 protein] (PMID 37865300)
- puerarin inhibits the reaction [Sodium Chloride results in increased expression of TNF protein] (PMID 37865300)
- UGT1A1 protein results in increased metabolism of puerarin (PMID 22648071)
- UGT1A10 protein results in increased metabolism of puerarin (PMID 22648071)
- UGT1A3 protein results in increased metabolism of puerarin (PMID 22648071)
- UGT1A6 protein results in increased metabolism of puerarin (PMID 22648071)
- UGT1A7 protein results in increased metabolism of puerarin (PMID 22648071)
- UGT1A8 protein results in increased metabolism of puerarin (PMID 22648071)
- UGT1A9 protein results in increased metabolism of puerarin (PMID 22648071)

Effects on cell and tissue processes:
- puerarin inhibits the reaction [Sodium Chloride results in decreased cell redox homeostasis], in Epithelium, Corneal, Cell Line, Transformed (PMID 37865300)
- SIRT1 protein promotes the reaction [puerarin inhibits the reaction [Sodium Chloride results in decreased cell redox homeostasis]], in Epithelium, Corneal, Cell Line, Transformed (PMID 37865300)
- PRKAA1 protein promotes the reaction [puerarin inhibits the reaction [Lipopolysaccharides results in increased negative regulation of cellular metabolic process]], in Gastric Mucosa, Cell Line, Transformed (PMID 35331853)
- puerarin inhibits the reaction [Lipopolysaccharides results in increased negative regulation of cellular metabolic process], in Gastric Mucosa, Cell Line, Transformed (PMID 35331853)
- SIRT1 protein promotes the reaction [puerarin inhibits the reaction [Lipopolysaccharides results in increased negative regulation of cellular metabolic process]], in Gastric Mucosa, Cell Line, Transformed (PMID 35331853)
- PRKAA1 protein promotes the reaction [puerarin inhibits the reaction [Lipopolysaccharides results in increased positive regulation of apoptotic process]], in Gastric Mucosa, Cell Line, Transformed (PMID 35331853)
- puerarin inhibits the reaction [Lipopolysaccharides results in increased positive regulation of apoptotic process], in Gastric Mucosa, Cell Line, Transformed (PMID 35331853)
- puerarin inhibits the reaction [Sodium Chloride results in increased positive regulation of apoptotic process], in Epithelium, Corneal, Cell Line, Transformed (PMID 37865300)
- SIRT1 protein promotes the reaction [puerarin inhibits the reaction [Lipopolysaccharides results in increased positive regulation of apoptotic process]], in Gastric Mucosa, Cell Line, Transformed (PMID 35331853)
- SIRT1 protein promotes the reaction [puerarin inhibits the reaction [Sodium Chloride results in increased positive regulation of apoptotic process]], in Epithelium, Corneal, Cell Line, Transformed (PMID 37865300)
- 4-(6-bromo-1,3-benzodioxol-5-yl)-3a,4,5,9b-3H-cyclopenta(c)quinoline inhibits the reaction [puerarin inhibits the reaction [1-Methyl-4-phenylpyridinium results in increased positive regulation of cell death]], in Neural Stem Cells, Cell Line, Tumor (PMID 27796870)
- Cycloheximide inhibits the reaction [puerarin inhibits the reaction [1-Methyl-4-phenylpyridinium results in increased positive regulation of cell death]], in Neural Stem Cells, Cell Line, Tumor (PMID 27796870)
- puerarin inhibits the reaction [1-Methyl-4-phenylpyridinium results in increased positive regulation of cell death], in Neural Stem Cells, Cell Line, Tumor (PMID 27796870)
- puerarin inhibits the reaction [Sodium Chloride results in increased positive regulation of cell death], in Epithelium, Corneal, Cell Line, Transformed (PMID 37865300)
- Sirolimus inhibits the reaction [puerarin inhibits the reaction [1-Methyl-4-phenylpyridinium results in increased positive regulation of cell death]], in Neural Stem Cells, Cell Line, Tumor (PMID 27796870)
- SIRT1 protein promotes the reaction [puerarin inhibits the reaction [Sodium Chloride results in increased positive regulation of cell death]], in Epithelium, Corneal, Cell Line, Transformed (PMID 37865300)
- PRKAA1 protein promotes the reaction [puerarin inhibits the reaction [Lipopolysaccharides results in increased positive regulation of cytolysis]], in Gastric Mucosa, Cell Line, Transformed (PMID 35331853)
- SIRT1 protein promotes the reaction [puerarin inhibits the reaction [Lipopolysaccharides results in increased positive regulation of cytolysis]], in Gastric Mucosa, Cell Line, Transformed (PMID 35331853)
- puerarin inhibits the reaction [Lipopolysaccharides results in increased positive regulation of NLRP3 inflammasome complex assembly], in Gastric Mucosa, Cell Line, Transformed (PMID 35331853)
- puerarin inhibits the reaction [Lipopolysaccharides results in increased positive regulation of pyroptosis], in Gastric Mucosa, Cell Line, Transformed (PMID 35331853)
- puerarin inhibits the reaction [Sodium Chloride results in increased positive regulation of reactive oxygen species biosynthetic process], in Epithelium, Corneal, Cell Line, Transformed (PMID 37865300)
- SIRT1 protein promotes the reaction [puerarin inhibits the reaction [Sodium Chloride results in increased positive regulation of reactive oxygen species biosynthetic process]], in Epithelium, Corneal, Cell Line, Transformed (PMID 37865300)
- puerarin inhibits the reaction [Lipopolysaccharides results in increased regulation of cytolysis], in Gastric Mucosa, Cell Line, Transformed (PMID 35331853)
